Organism: Bos taurus

Pathways
Phosphatidylcholine Biosynthesis PC(18:4(6Z,9Z,12Z,15Z)/22:6(4Z,7Z,10Z,13Z,16Z,19Z)) (SMP0080709); Phosphatidylcholine Biosynthesis PC(18:4(6Z,9Z,12Z,15Z)/24:0) (SMP0080710); Phosphatidylcholine Biosynthesis PC(18:4(6Z,9Z,12Z,15Z)/24:1(15Z)) (SMP0080711); Phosphatidylcholine Biosynthesis PC(20:0/20:0) (SMP0080712); Phosphatidylcholine Biosynthesis PC(20:0/20:1(11Z)) (SMP0080713); Phosphatidylcholine Biosynthesis PC(20:0/20:2(11Z,14Z)) (SMP0080714); Phosphatidylcholine Biosynthesis PC(20:0/20:3(5Z,8Z,11Z)) (SMP0080715); Phosphatidylcholine Biosynthesis PC(20:0/20:3(8Z,11Z,14Z)) (SMP0080716); Phosphatidylcholine Biosynthesis PC(20:0/20:4(5Z,8Z,11Z,14Z)) (SMP0080717); Phosphatidylcholine Biosynthesis PC(20:0/20:4(8Z,11Z,14Z,17Z)) (SMP0080718); Phosphatidylcholine Biosynthesis PC(20:0/20:5(5Z,8Z,11Z,14Z,17Z)) (SMP0080719); Phosphatidylcholine Biosynthesis PC(20:0/22:0) (SMP0080720); Phosphatidylcholine Biosynthesis PC(20:0/22:1(13Z)) (SMP0080721); Phosphatidylcholine Biosynthesis PC(20:0/22:2(13Z,16Z)) (SMP0080722); Phosphatidylcholine Biosynthesis PC(20:0/22:4(7Z,10Z,13Z,16Z)) (SMP0080723); Phosphatidylcholine Biosynthesis PC(20:0/22:5(4Z,7Z,10Z,13Z,16Z)) (SMP0080724); Phosphatidylcholine Biosynthesis PC(20:0/22:5(7Z,10Z,13Z,16Z,19Z)) (SMP0080725); Phosphatidylcholine Biosynthesis PC(20:0/22:6(4Z,7Z,10Z,13Z,16Z,19Z)) (SMP0080726); Phosphatidylcholine Biosynthesis PC(20:0/24:0) (SMP0080727); Phosphatidylcholine Biosynthesis PC(20:0/24:1(15Z)) (SMP0080728); Phosphatidylcholine Biosynthesis PC(20:1(11Z)/20:1(11Z)) (SMP0080729); Phosphatidylcholine Biosynthesis PC(20:1(11Z)/20:2(11Z,14Z)) (SMP0080730); Phosphatidylcholine Biosynthesis PC(20:1(11Z)/20:3(5Z,8Z,11Z)) (SMP0080731); Phosphatidylcholine Biosynthesis PC(20:1(11Z)/20:3(8Z,11Z,14Z)) (SMP0080732); Phosphatidylcholine Biosynthesis PC(20:1(11Z)/20:4(5Z,8Z,11Z,14Z)) (SMP0080733); Phosphatidylcholine Biosynthesis PC(20:1(11Z)/20:4(8Z,11Z,14Z,17Z)) (SMP0080734); Phosphatidylcholine Biosynthesis PC(20:1(11Z)/20:5(5Z,8Z,11Z,14Z,17Z)) (SMP0080735); Phosphatidylcholine Biosynthesis PC(20:1(11Z)/22:0) (SMP0080736); Phosphatidylcholine Biosynthesis PC(20:1(11Z)/22:1(13Z)) (SMP0080737); Phosphatidylcholine Biosynthesis PC(20:1(11Z)/22:2(13Z,16Z)) (SMP0080738); Phosphatidylcholine Biosynthesis PC(20:1(11Z)/22:4(7Z,10Z,13Z,16Z)) (SMP0080739); Phosphatidylcholine Biosynthesis PC(20:1(11Z)/22:5(4Z,7Z,10Z,13Z,16Z)) (SMP0080740); Phosphatidylcholine Biosynthesis PC(20:1(11Z)/22:5(7Z,10Z,13Z,16Z,19Z)) (SMP0080741); Phosphatidylcholine Biosynthesis PC(20:1(11Z)/22:6(4Z,7Z,10Z,13Z,16Z,19Z)) (SMP0080742); Phosphatidylcholine Biosynthesis PC(20:1(11Z)/24:0) (SMP0080743); Phosphatidylcholine Biosynthesis PC(20:1(11Z)/24:1(15Z)) (SMP0080744); Phosphatidylcholine Biosynthesis PC(20:2(11Z,14Z)/20:2(11Z,14Z)) (SMP0080745); Phosphatidylcholine Biosynthesis PC(20:2(11Z,14Z)/20:3(5Z,8Z,11Z)) (SMP0080746); Phosphatidylcholine Biosynthesis PC(20:2(11Z,14Z)/20:3(8Z,11Z,14Z)) (SMP0080747); Phosphatidylcholine Biosynthesis PC(20:2(11Z,14Z)/20:4(5Z,8Z,11Z,14Z)) (SMP0080748); Phosphatidylcholine Biosynthesis PC(20:2(11Z,14Z)/20:4(8Z,11Z,14Z,17Z)) (SMP0080749); Phosphatidylcholine Biosynthesis PC(20:2(11Z,14Z)/20:5(5Z,8Z,11Z,14Z,17Z)) (SMP0080750); Phosphatidylcholine Biosynthesis PC(20:2(11Z,14Z)/22:0) (SMP0080751); Phosphatidylcholine Biosynthesis PC(20:2(11Z,14Z)/22:1(13Z)) (SMP0080752); Phosphatidylcholine Biosynthesis PC(20:2(11Z,14Z)/22:2(13Z,16Z)) (SMP0080753); Phosphatidylcholine Biosynthesis PC(20:2(11Z,14Z)/22:4(7Z,10Z,13Z,16Z)) (SMP0080754); Phosphatidylcholine Biosynthesis PC(20:2(11Z,14Z)/22:5(4Z,7Z,10Z,13Z,16Z)) (SMP0080755); Phosphatidylcholine Biosynthesis PC(20:2(11Z,14Z)/22:5(7Z,10Z,13Z,16Z,19Z)) (SMP0080756); Phosphatidylcholine Biosynthesis PC(20:2(11Z,14Z)/22:6(4Z,7Z,10Z,13Z,16Z,19Z)) (SMP0080757); Phosphatidylcholine Biosynthesis PC(20:2(11Z,14Z)/24:0) (SMP0080758); Phosphatidylcholine Biosynthesis PC(20:2(11Z,14Z)/24:1(15Z)) (SMP0080759); Phosphatidylcholine Biosynthesis PC(20:3(5Z,8Z,11Z)/20:3(5Z,8Z,11Z)) (SMP0080760); Phosphatidylcholine Biosynthesis PC(20:3(5Z,8Z,11Z)/20:3(8Z,11Z,14Z)) (SMP0080761); Phosphatidylcholine Biosynthesis PC(20:3(5Z,8Z,11Z)/20:4(5Z,8Z,11Z,14Z)) (SMP0080762); Phosphatidylcholine Biosynthesis PC(20:3(5Z,8Z,11Z)/20:4(8Z,11Z,14Z,17Z)) (SMP0080763); Phosphatidylcholine Biosynthesis PC(20:3(5Z,8Z,11Z)/20:5(5Z,8Z,11Z,14Z,17Z)) (SMP0080764); Phosphatidylcholine Biosynthesis PC(20:3(5Z,8Z,11Z)/22:0) (SMP0080765); Phosphatidylcholine Biosynthesis PC(20:3(5Z,8Z,11Z)/22:1(13Z)) (SMP0080766); Phosphatidylcholine Biosynthesis PC(20:3(5Z,8Z,11Z)/22:2(13Z,16Z)) (SMP0080767); Phosphatidylcholine Biosynthesis PC(20:3(5Z,8Z,11Z)/22:4(7Z,10Z,13Z,16Z)) (SMP0080768); Phosphatidylcholine Biosynthesis PC(20:3(5Z,8Z,11Z)/22:5(4Z,7Z,10Z,13Z,16Z)) (SMP0080769); Phosphatidylcholine Biosynthesis PC(20:3(5Z,8Z,11Z)/22:5(7Z,10Z,13Z,16Z,19Z)) (SMP0080770); Phosphatidylcholine Biosynthesis PC(20:3(5Z,8Z,11Z)/22:6(4Z,7Z,10Z,13Z,16Z,19Z)) (SMP0080771); Phosphatidylcholine Biosynthesis PC(20:3(5Z,8Z,11Z)/24:0) (SMP0080772); Phosphatidylcholine Biosynthesis PC(20:3(5Z,8Z,11Z)/24:1(15Z)) (SMP0080773); Phosphatidylcholine Biosynthesis PC(20:3(8Z,11Z,14Z)/20:3(8Z,11Z,14Z)) (SMP0080774); Phosphatidylcholine Biosynthesis PC(20:3(8Z,11Z,14Z)/20:4(5Z,8Z,11Z,14Z)) (SMP0080775); Phosphatidylcholine Biosynthesis PC(20:3(8Z,11Z,14Z)/20:4(8Z,11Z,14Z,17Z)) (SMP0080776); Phosphatidylcholine Biosynthesis PC(20:3(8Z,11Z,14Z)/20:5(5Z,8Z,11Z,14Z,17Z)) (SMP0080777); Phosphatidylcholine Biosynthesis PC(20:3(8Z,11Z,14Z)/22:0) (SMP0080778); Phosphatidylcholine Biosynthesis PC(20:3(8Z,11Z,14Z)/22:1(13Z)) (SMP0080779); Phosphatidylcholine Biosynthesis PC(20:3(8Z,11Z,14Z)/22:2(13Z,16Z)) (SMP0080780); Phosphatidylcholine Biosynthesis PC(20:3(8Z,11Z,14Z)/22:4(7Z,10Z,13Z,16Z)) (SMP0080781); Phosphatidylcholine Biosynthesis PC(20:3(8Z,11Z,14Z)/22:5(4Z,7Z,10Z,13Z,16Z)) (SMP0080782); Phosphatidylcholine Biosynthesis PC(20:3(8Z,11Z,14Z)/22:5(7Z,10Z,13Z,16Z,19Z)) (SMP0080783); Phosphatidylcholine Biosynthesis PC(20:3(8Z,11Z,14Z)/22:6(4Z,7Z,10Z,13Z,16Z,19Z)) (SMP0080784); Phosphatidylcholine Biosynthesis PC(20:3(8Z,11Z,14Z)/24:0) (SMP0080785); Phosphatidylcholine Biosynthesis PC(20:3(8Z,11Z,14Z)/24:1(15Z)) (SMP0080786); Phosphatidylcholine Biosynthesis PC(20:4(5Z,8Z,11Z,14Z)/20:4(5Z,8Z,11Z,14Z)) (SMP0080787); Phosphatidylcholine Biosynthesis PC(20:4(5Z,8Z,11Z,14Z)/20:4(8Z,11Z,14Z,17Z)) (SMP0080788); Phosphatidylcholine Biosynthesis PC(20:4(5Z,8Z,11Z,14Z)/20:5(5Z,8Z,11Z,14Z,17Z)) (SMP0080789); Phosphatidylcholine Biosynthesis PC(20:4(5Z,8Z,11Z,14Z)/22:0) (SMP0080790); Phosphatidylcholine Biosynthesis PC(20:4(5Z,8Z,11Z,14Z)/22:1(13Z)) (SMP0080791); Phosphatidylcholine Biosynthesis PC(20:4(5Z,8Z,11Z,14Z)/22:2(13Z,16Z)) (SMP0080792); Phosphatidylcholine Biosynthesis PC(20:4(5Z,8Z,11Z,14Z)/22:4(7Z,10Z,13Z,16Z)) (SMP0080793); Phosphatidylcholine Biosynthesis PC(20:4(5Z,8Z,11Z,14Z)/22:5(4Z,7Z,10Z,13Z,16Z)) (SMP0080794); Phosphatidylcholine Biosynthesis PC(20:4(5Z,8Z,11Z,14Z)/22:5(7Z,10Z,13Z,16Z,19Z)) (SMP0080795); Phosphatidylcholine Biosynthesis PC(20:4(5Z,8Z,11Z,14Z)/22:6(4Z,7Z,10Z,13Z,16Z,19Z)) (SMP0080796); Phosphatidylcholine Biosynthesis PC(20:4(5Z,8Z,11Z,14Z)/24:0) (SMP0080797); Phosphatidylcholine Biosynthesis PC(20:4(5Z,8Z,11Z,14Z)/24:1(15Z)) (SMP0080798); Phosphatidylcholine Biosynthesis PC(20:4(8Z,11Z,14Z,17Z)/20:4(8Z,11Z,14Z,17Z)) (SMP0080799); Phosphatidylcholine Biosynthesis PC(20:4(8Z,11Z,14Z,17Z)/20:5(5Z,8Z,11Z,14Z,17Z)) (SMP0080800); Phosphatidylcholine Biosynthesis PC(20:4(8Z,11Z,14Z,17Z)/22:0) (SMP0080801); Phosphatidylcholine Biosynthesis PC(20:4(8Z,11Z,14Z,17Z)/22:1(13Z)) (SMP0080802); Phosphatidylcholine Biosynthesis PC(20:4(8Z,11Z,14Z,17Z)/22:2(13Z,16Z)) (SMP0080803); Phosphatidylcholine Biosynthesis PC(20:4(8Z,11Z,14Z,17Z)/22:4(7Z,10Z,13Z,16Z)) (SMP0080804); Phosphatidylcholine Biosynthesis PC(20:4(8Z,11Z,14Z,17Z)/22:5(4Z,7Z,10Z,13Z,16Z)) (SMP0080805); Phosphatidylcholine Biosynthesis PC(20:4(8Z,11Z,14Z,17Z)/22:5(7Z,10Z,13Z,16Z,19Z)) (SMP0080806); Phosphatidylcholine Biosynthesis PC(20:4(8Z,11Z,14Z,17Z)/22:6(4Z,7Z,10Z,13Z,16Z,19Z)) (SMP0080807); Phosphatidylcholine Biosynthesis PC(20:4(8Z,11Z,14Z,17Z)/24:0) (SMP0080808); Phosphatidylcholine Biosynthesis PC(20:4(8Z,11Z,14Z,17Z)/24:1(15Z)) (SMP0080809); Phosphatidylcholine Biosynthesis PC(20:5(5Z,8Z,11Z,14Z,17Z)/20:5(5Z,8Z,11Z,14Z,17Z)) (SMP0080810); Phosphatidylcholine Biosynthesis PC(20:5(5Z,8Z,11Z,14Z,17Z)/22:0) (SMP0080811); Phosphatidylcholine Biosynthesis PC(20:5(5Z,8Z,11Z,14Z,17Z)/22:1(13Z)) (SMP0080812); Phosphatidylcholine Biosynthesis PC(20:5(5Z,8Z,11Z,14Z,17Z)/22:2(13Z,16Z)) (SMP0080813); Phosphatidylcholine Biosynthesis PC(20:5(5Z,8Z,11Z,14Z,17Z)/22:4(7Z,10Z,13Z,16Z)) (SMP0080814); Phosphatidylcholine Biosynthesis PC(20:5(5Z,8Z,11Z,14Z,17Z)/22:5(4Z,7Z,10Z,13Z,16Z)) (SMP0080815); Phosphatidylcholine Biosynthesis PC(20:5(5Z,8Z,11Z,14Z,17Z)/22:5(7Z,10Z,13Z,16Z,19Z)) (SMP0080816); Phosphatidylcholine Biosynthesis PC(20:5(5Z,8Z,11Z,14Z,17Z)/22:6(4Z,7Z,10Z,13Z,16Z,19Z)) (SMP0080817); Phosphatidylcholine Biosynthesis PC(20:5(5Z,8Z,11Z,14Z,17Z)/24:0) (SMP0080818); Phosphatidylcholine Biosynthesis PC(20:5(5Z,8Z,11Z,14Z,17Z)/24:1(15Z)) (SMP0080819); Phosphatidylcholine Biosynthesis PC(22:0/22:0) (SMP0080820); Phosphatidylcholine Biosynthesis PC(22:0/22:1(13Z)) (SMP0080821); Phosphatidylcholine Biosynthesis PC(22:0/22:2(13Z,16Z)) (SMP0080822); Phosphatidylcholine Biosynthesis PC(22:0/22:4(7Z,10Z,13Z,16Z)) (SMP0080823); Phosphatidylcholine Biosynthesis PC(22:0/22:5(4Z,7Z,10Z,13Z,16Z)) (SMP0080824); Phosphatidylcholine Biosynthesis PC(22:0/22:5(7Z,10Z,13Z,16Z,19Z)) (SMP0080825); Phosphatidylcholine Biosynthesis PC(22:0/22:6(4Z,7Z,10Z,13Z,16Z,19Z)) (SMP0080826); Phosphatidylcholine Biosynthesis PC(22:0/24:0) (SMP0080827); Phosphatidylcholine Biosynthesis PC(22:0/24:1(15Z)) (SMP0080828); Phosphatidylcholine Biosynthesis PC(22:1(13Z)/22:1(13Z)) (SMP0080829); Phosphatidylcholine Biosynthesis PC(22:1(13Z)/22:2(13Z,16Z)) (SMP0080830); Phosphatidylcholine Biosynthesis PC(22:1(13Z)/22:4(7Z,10Z,13Z,16Z)) (SMP0080831); Phosphatidylcholine Biosynthesis PC(22:1(13Z)/22:5(4Z,7Z,10Z,13Z,16Z)) (SMP0080832); Phosphatidylcholine Biosynthesis PC(22:1(13Z)/22:5(7Z,10Z,13Z,16Z,19Z)) (SMP0080833); Phosphatidylcholine Biosynthesis PC(22:1(13Z)/22:6(4Z,7Z,10Z,13Z,16Z,19Z)) (SMP0080834); Phosphatidylcholine Biosynthesis PC(22:1(13Z)/24:0) (SMP0080835); Phosphatidylcholine Biosynthesis PC(22:1(13Z)/24:1(15Z)) (SMP0080836); Phosphatidylcholine Biosynthesis PC(22:2(13Z,16Z)/22:2(13Z,16Z)) (SMP0080837); Phosphatidylcholine Biosynthesis PC(22:2(13Z,16Z)/22:4(7Z,10Z,13Z,16Z)) (SMP0080838); Phosphatidylcholine Biosynthesis PC(22:2(13Z,16Z)/22:5(4Z,7Z,10Z,13Z,16Z)) (SMP0080839); Phosphatidylcholine Biosynthesis PC(22:2(13Z,16Z)/22:5(7Z,10Z,13Z,16Z,19Z)) (SMP0080840); Phosphatidylcholine Biosynthesis PC(22:2(13Z,16Z)/22:6(4Z,7Z,10Z,13Z,16Z,19Z)) (SMP0080841); Phosphatidylcholine Biosynthesis PC(22:2(13Z,16Z)/24:0) (SMP0080842); Phosphatidylcholine Biosynthesis PC(22:2(13Z,16Z)/24:1(15Z)) (SMP0080843); Phosphatidylcholine Biosynthesis PC(22:4(7Z,10Z,13Z,16Z)/22:4(7Z,10Z,13Z,16Z)) (SMP0080844); Phosphatidylcholine Biosynthesis PC(22:4(7Z,10Z,13Z,16Z)/22:5(4Z,7Z,10Z,13Z,16Z)) (SMP0080845); Phosphatidylcholine Biosynthesis PC(22:4(7Z,10Z,13Z,16Z)/22:5(7Z,10Z,13Z,16Z,19Z)) (SMP0080846); Phosphatidylcholine Biosynthesis PC(22:4(7Z,10Z,13Z,16Z)/22:6(4Z,7Z,10Z,13Z,16Z,19Z)) (SMP0080847); Phosphatidylcholine Biosynthesis PC(22:4(7Z,10Z,13Z,16Z)/24:0) (SMP0080848); Phosphatidylcholine Biosynthesis PC(22:4(7Z,10Z,13Z,16Z)/24:1(15Z)) (SMP0080849); Phosphatidylcholine Biosynthesis PC(22:5(4Z,7Z,10Z,13Z,16Z)/22:5(4Z,7Z,10Z,13Z,16Z)) (SMP0080850); Phosphatidylcholine Biosynthesis PC(22:5(4Z,7Z,10Z,13Z,16Z)/22:5(7Z,10Z,13Z,16Z,19Z)) (SMP0080851); Phosphatidylcholine Biosynthesis PC(22:5(4Z,7Z,10Z,13Z,16Z)/22:6(4Z,7Z,10Z,13Z,16Z,19Z)) (SMP0080853); Phosphatidylcholine Biosynthesis PC(22:5(4Z,7Z,10Z,13Z,16Z)/24:0) (SMP0080854); Phosphatidylcholine Biosynthesis PC(22:5(4Z,7Z,10Z,13Z,16Z)/24:1(15Z)) (SMP0080855); Phosphatidylcholine Biosynthesis PC(22:5(7Z,10Z,13Z,16Z,19Z)/22:5(7Z,10Z,13Z,16Z,19Z)) (SMP0080856); Phosphatidylcholine Biosynthesis PC(22:5(7Z,10Z,13Z,16Z,19Z)/22:6(4Z,7Z,10Z,13Z,16Z,19Z)) (SMP0080857); Phosphatidylcholine Biosynthesis PC(22:5(7Z,10Z,13Z,16Z,19Z)/24:0) (SMP0080858); Phosphatidylcholine Biosynthesis PC(22:5(7Z,10Z,13Z,16Z,19Z)/24:1(15Z)) (SMP0080859); Phosphatidylcholine Biosynthesis PC(22:6(4Z,7Z,10Z,13Z,16Z,19Z)/22:6(4Z,7Z,10Z,13Z,16Z,19Z)) (SMP0080860); Phosphatidylcholine Biosynthesis PC(22:6(4Z,7Z,10Z,13Z,16Z,19Z)/24:0) (SMP0080862); Phosphatidylcholine Biosynthesis PC(22:6(4Z,7Z,10Z,13Z,16Z,19Z)/24:1(15Z)) (SMP0080863); Phosphatidylcholine Biosynthesis PC(24:0/24:0) (SMP0080864); Phosphatidylcholine Biosynthesis PC(24:0/24:1(15Z)) (SMP0080865); Phosphatidylcholine Biosynthesis PC(24:1(15Z)/24:1(15Z)) (SMP0080866); Phosphatidylethanolamine Biosynthesis (SMP0072048); Phosphatidylethanolamine Biosynthesis PE(14:0/14:0) (SMP0082233); Phosphatidylethanolamine Biosynthesis PE(14:0/14:1(9Z)) (SMP0082234); Phosphatidylethanolamine Biosynthesis PE(14:0/15:0) (SMP0082235); Phosphatidylethanolamine Biosynthesis PE(14:0/16:0) (SMP0082236); Phosphatidylethanolamine Biosynthesis PE(14:0/16:1(9Z)) (SMP0082237); Phosphatidylethanolamine Biosynthesis PE(14:0/18:0) (SMP0082238); Phosphatidylethanolamine Biosynthesis PE(14:0/18:1(11Z)) (SMP0082239); Phosphatidylethanolamine Biosynthesis PE(14:0/18:1(9Z)) (SMP0082240); Phosphatidylethanolamine Biosynthesis PE(14:0/18:2(9Z,12Z)) (SMP0082241); Phosphatidylethanolamine Biosynthesis PE(14:0/18:3(6Z,9Z,12Z)) (SMP0082242); Phosphatidylethanolamine Biosynthesis PE(14:0/18:3(9Z,12Z,15Z)) (SMP0082243); Phosphatidylethanolamine Biosynthesis PE(14:0/18:4(6Z,9Z,12Z,15Z)) (SMP0082244); Phosphatidylethanolamine Biosynthesis PE(14:0/20:0) (SMP0082245); Phosphatidylethanolamine Biosynthesis PE(14:0/20:1(11Z)) (SMP0082246); Phosphatidylethanolamine Biosynthesis PE(14:0/20:2(11Z,14Z)) (SMP0082247); Phosphatidylethanolamine Biosynthesis PE(14:0/20:3(5Z,8Z,11Z)) (SMP0082248); Phosphatidylethanolamine Biosynthesis PE(14:0/20:3(8Z,11Z,14Z)) (SMP0082249); Phosphatidylethanolamine Biosynthesis PE(14:0/20:4(5Z,8Z,11Z,14Z)) (SMP0082250); Phosphatidylethanolamine Biosynthesis PE(14:0/20:4(8Z,11Z,14Z,17Z)) (SMP0082251); Phosphatidylethanolamine Biosynthesis PE(14:0/20:5(5Z,8Z,11Z,14Z,17Z)) (SMP0082252); Phosphatidylethanolamine Biosynthesis PE(14:0/22:0) (SMP0082253); Phosphatidylethanolamine Biosynthesis PE(14:0/22:1(13Z)) (SMP0082254); Phosphatidylethanolamine Biosynthesis PE(14:0/22:2(13Z,16Z)) (SMP0082255); Phosphatidylethanolamine Biosynthesis PE(14:0/22:4(7Z,10Z,13Z,16Z)) (SMP0082256); Phosphatidylethanolamine Biosynthesis PE(14:0/22:5(4Z,7Z,10Z,13Z,16Z)) (SMP0082257); Phosphatidylethanolamine Biosynthesis PE(14:0/22:5(7Z,10Z,13Z,16Z,19Z)) (SMP0082258); Phosphatidylethanolamine Biosynthesis PE(14:0/22:6(4Z,7Z,10Z,13Z,16Z,19Z)) (SMP0082259); Phosphatidylethanolamine Biosynthesis PE(14:0/24:0) (SMP0082260); Phosphatidylethanolamine Biosynthesis PE(14:0/24:1(15Z)) (SMP0082261); Phosphatidylethanolamine Biosynthesis PE(14:1(9Z)/14:1(9Z)) (SMP0082262); Phosphatidylethanolamine Biosynthesis PE(14:1(9Z)/15:0) (SMP0082263); Phosphatidylethanolamine Biosynthesis PE(14:1(9Z)/16:0) (SMP0082264); Phosphatidylethanolamine Biosynthesis PE(14:1(9Z)/16:1(9Z)) (SMP0082265); Phosphatidylethanolamine Biosynthesis PE(14:1(9Z)/18:0) (SMP0082266); Phosphatidylethanolamine Biosynthesis PE(14:1(9Z)/18:1(11Z)) (SMP0082267); Phosphatidylethanolamine Biosynthesis PE(14:1(9Z)/18:1(9Z)) (SMP0082268); Phosphatidylethanolamine Biosynthesis PE(14:1(9Z)/18:2(9Z,12Z)) (SMP0082269); Phosphatidylethanolamine Biosynthesis PE(14:1(9Z)/18:3(6Z,9Z,12Z)) (SMP0082270); Phosphatidylethanolamine Biosynthesis PE(14:1(9Z)/18:3(9Z,12Z,15Z)) (SMP0082271); Phosphatidylethanolamine Biosynthesis PE(14:1(9Z)/18:4(6Z,9Z,12Z,15Z)) (SMP0082272); Phosphatidylethanolamine Biosynthesis PE(14:1(9Z)/20:0) (SMP0082273); Phosphatidylethanolamine Biosynthesis PE(14:1(9Z)/20:1(11Z)) (SMP0082274); Phosphatidylethanolamine Biosynthesis PE(14:1(9Z)/20:2(11Z,14Z)) (SMP0082275); Phosphatidylethanolamine Biosynthesis PE(14:1(9Z)/20:3(5Z,8Z,11Z)) (SMP0082276); Phosphatidylethanolamine Biosynthesis PE(14:1(9Z)/20:3(8Z,11Z,14Z)) (SMP0082277); Phosphatidylethanolamine Biosynthesis PE(14:1(9Z)/20:4(5Z,8Z,11Z,14Z)) (SMP0082278); Phosphatidylethanolamine Biosynthesis PE(14:1(9Z)/20:4(8Z,11Z,14Z,17Z)) (SMP0082279); Phosphatidylethanolamine Biosynthesis PE(14:1(9Z)/20:5(5Z,8Z,11Z,14Z,17Z)) (SMP0082280); Phosphatidylethanolamine Biosynthesis PE(14:1(9Z)/22:0) (SMP0082281); Phosphatidylethanolamine Biosynthesis PE(14:1(9Z)/22:1(13Z)) (SMP0082282); Phosphatidylethanolamine Biosynthesis PE(14:1(9Z)/22:2(13Z,16Z)) (SMP0082283); Phosphatidylethanolamine Biosynthesis PE(14:1(9Z)/22:4(7Z,10Z,13Z,16Z)) (SMP0082284); Phosphatidylethanolamine Biosynthesis PE(14:1(9Z)/22:5(4Z,7Z,10Z,13Z,16Z)) (SMP0082285); Phosphatidylethanolamine Biosynthesis PE(14:1(9Z)/22:5(7Z,10Z,13Z,16Z,19Z)) (SMP0082286); Phosphatidylethanolamine Biosynthesis PE(14:1(9Z)/22:6(4Z,7Z,10Z,13Z,16Z,19Z)) (SMP0082287); Phosphatidylethanolamine Biosynthesis PE(14:1(9Z)/24:0) (SMP0082288); Phosphatidylethanolamine Biosynthesis PE(14:1(9Z)/24:1(15Z)) (SMP0082289); Phosphatidylethanolamine Biosynthesis PE(15:0/15:0) (SMP0082290); Phosphatidylethanolamine Biosynthesis PE(15:0/16:0) (SMP0082291); Phosphatidylethanolamine Biosynthesis PE(15:0/16:1(9Z)) (SMP0082292); Phosphatidylethanolamine Biosynthesis PE(15:0/18:0) (SMP0082293); Phosphatidylethanolamine Biosynthesis PE(15:0/18:1(11Z)) (SMP0082294); Phosphatidylethanolamine Biosynthesis PE(15:0/18:1(9Z)) (SMP0082295); Phosphatidylethanolamine Biosynthesis PE(15:0/18:2(9Z,12Z)) (SMP0082296); Phosphatidylethanolamine Biosynthesis PE(15:0/18:3(6Z,9Z,12Z)) (SMP0082297); Phosphatidylethanolamine Biosynthesis PE(15:0/18:3(9Z,12Z,15Z)) (SMP0082298); Phosphatidylethanolamine Biosynthesis PE(15:0/18:4(6Z,9Z,12Z,15Z)) (SMP0082299); Phosphatidylethanolamine Biosynthesis PE(15:0/20:0) (SMP0082300); Phosphatidylethanolamine Biosynthesis PE(15:0/20:1(11Z)) (SMP0082301); Phosphatidylethanolamine Biosynthesis PE(15:0/20:2(11Z,14Z)) (SMP0082302); Phosphatidylethanolamine Biosynthesis PE(15:0/20:3(5Z,8Z,11Z)) (SMP0082303); Phosphatidylethanolamine Biosynthesis PE(15:0/20:3(8Z,11Z,14Z)) (SMP0082304); Phosphatidylethanolamine Biosynthesis PE(15:0/20:4(5Z,8Z,11Z,14Z)) (SMP0082305); Phosphatidylethanolamine Biosynthesis PE(15:0/20:4(8Z,11Z,14Z,17Z)) (SMP0082306); Phosphatidylethanolamine Biosynthesis PE(15:0/20:5(5Z,8Z,11Z,14Z,17Z)) (SMP0082307); Phosphatidylethanolamine Biosynthesis PE(15:0/22:0) (SMP0082308); Phosphatidylethanolamine Biosynthesis PE(15:0/22:1(13Z)) (SMP0082309); Phosphatidylethanolamine Biosynthesis PE(15:0/22:2(13Z,16Z)) (SMP0082310); Phosphatidylethanolamine Biosynthesis PE(15:0/22:4(7Z,10Z,13Z,16Z)) (SMP0082311); Phosphatidylethanolamine Biosynthesis PE(15:0/22:5(4Z,7Z,10Z,13Z,16Z)) (SMP0082312); Phosphatidylethanolamine Biosynthesis PE(15:0/22:5(7Z,10Z,13Z,16Z,19Z)) (SMP0082313); Phosphatidylethanolamine Biosynthesis PE(15:0/22:6(4Z,7Z,10Z,13Z,16Z,19Z)) (SMP0082314); Phosphatidylethanolamine Biosynthesis PE(15:0/24:0) (SMP0082315); Phosphatidylethanolamine Biosynthesis PE(15:0/24:1(15Z)) (SMP0082316); Phosphatidylethanolamine Biosynthesis PE(16:0/16:0) (SMP0082317); Phosphatidylethanolamine Biosynthesis PE(16:0/16:1(9Z)) (SMP0082318); Phosphatidylethanolamine Biosynthesis PE(16:0/18:0) (SMP0082319); Phosphatidylethanolamine Biosynthesis PE(16:0/18:1(11Z)) (SMP0082320); Phosphatidylethanolamine Biosynthesis PE(16:0/18:1(9Z)) (SMP0082321); Phosphatidylethanolamine Biosynthesis PE(16:0/18:2(9Z,12Z)) (SMP0082322); Phosphatidylethanolamine Biosynthesis PE(16:0/18:3(6Z,9Z,12Z)) (SMP0082323); Phosphatidylethanolamine Biosynthesis PE(16:0/18:3(9Z,12Z,15Z)) (SMP0082324); Phosphatidylethanolamine Biosynthesis PE(16:0/18:4(6Z,9Z,12Z,15Z)) (SMP0082325); Phosphatidylethanolamine Biosynthesis PE(16:0/20:0) (SMP0082326); Phosphatidylethanolamine Biosynthesis PE(16:0/20:1(11Z)) (SMP0082327); Phosphatidylethanolamine Biosynthesis PE(16:0/20:2(11Z,14Z)) (SMP0082328); Phosphatidylethanolamine Biosynthesis PE(16:0/20:3(5Z,8Z,11Z)) (SMP0082329); Phosphatidylethanolamine Biosynthesis PE(16:0/20:3(8Z,11Z,14Z)) (SMP0082330); Phosphatidylethanolamine Biosynthesis PE(16:0/20:4(5Z,8Z,11Z,14Z)) (SMP0082331); Phosphatidylethanolamine Biosynthesis PE(16:0/20:4(8Z,11Z,14Z,17Z)) (SMP0082332); Phosphatidylethanolamine Biosynthesis PE(16:0/20:5(5Z,8Z,11Z,14Z,17Z)) (SMP0082333); Phosphatidylethanolamine Biosynthesis PE(16:0/22:0) (SMP0082334); Phosphatidylethanolamine Biosynthesis PE(16:0/22:1(13Z)) (SMP0082335); Phosphatidylethanolamine Biosynthesis PE(16:0/22:2(13Z,16Z)) (SMP0082336); Phosphatidylethanolamine Biosynthesis PE(16:0/22:4(7Z,10Z,13Z,16Z)) (SMP0082337); Phosphatidylethanolamine Biosynthesis PE(16:0/22:5(4Z,7Z,10Z,13Z,16Z)) (SMP0082338); Phosphatidylethanolamine Biosynthesis PE(16:0/22:5(7Z,10Z,13Z,16Z,19Z)) (SMP0082339); Phosphatidylethanolamine Biosynthesis PE(16:0/22:6(4Z,7Z,10Z,13Z,16Z,19Z)) (SMP0082340); Phosphatidylethanolamine Biosynthesis PE(16:0/24:0) (SMP0082341); Phosphatidylethanolamine Biosynthesis PE(16:0/24:1(15Z)) (SMP0082342); Phosphatidylethanolamine Biosynthesis PE(16:1(9Z)/16:1(9Z)) (SMP0082343); Phosphatidylethanolamine Biosynthesis PE(16:1(9Z)/18:0) (SMP0082344); Phosphatidylethanolamine Biosynthesis PE(16:1(9Z)/18:1(11Z)) (SMP0082345); Phosphatidylethanolamine Biosynthesis PE(16:1(9Z)/18:1(9Z)) (SMP0082346); Phosphatidylethanolamine Biosynthesis PE(16:1(9Z)/18:2(9Z,12Z)) (SMP0082347); Phosphatidylethanolamine Biosynthesis PE(16:1(9Z)/18:3(6Z,9Z,12Z)) (SMP0082348); Phosphatidylethanolamine Biosynthesis PE(16:1(9Z)/18:3(9Z,12Z,15Z)) (SMP0082349); Phosphatidylethanolamine Biosynthesis PE(16:1(9Z)/18:4(6Z,9Z,12Z,15Z)) (SMP0082350); Phosphatidylethanolamine Biosynthesis PE(16:1(9Z)/20:0) (SMP0082351); Phosphatidylethanolamine Biosynthesis PE(16:1(9Z)/20:1(11Z)) (SMP0082352); Phosphatidylethanolamine Biosynthesis PE(16:1(9Z)/20:2(11Z,14Z)) (SMP0082353); Phosphatidylethanolamine Biosynthesis PE(16:1(9Z)/20:3(5Z,8Z,11Z)) (SMP0082354); Phosphatidylethanolamine Biosynthesis PE(16:1(9Z)/20:3(8Z,11Z,14Z)) (SMP0082355)

Protein: Ethanolaminephosphotransferase 1 (gene SELI, UniProt Q17QM4, BMDBP00391) (part 4 of 6)